Target: STEAP4
Organism: Homo sapiens
Identifier: Q687X5
Protein name: Metalloreductase STEAP4

Regulation collected from pathway and interaction resources:
AR (Androgen receptor) activates STEAP4 [SPIKE; PMID 15897894]
AR (Androgen receptor) induces transcription of STEAP4 [ExTRI, HTRIdb; PMID 22155408, 20610535]
CEBPA (CCAAT/enhancer-binding protein alpha) induces transcription of STEAP4 [ExTRI, NTNU.Curated, PAZAR, DoRothEA confidence D; PMID 20304921]
GLI1 (Transcription activator GLI1) induces transcription of STEAP4 [TFactS; PMID 19095649]
STAT3 (Signal transducer and activator of transcription 3) induces transcription of STEAP4 [ExTRI, NTNU.Curated; PMID 20304921]
hsa-miR-1265 targets the mRNA of STEAP4 [miRTarBase; PMID 31648990]

Intercellular roles and location: cell surface, extracellular, intracellular, plasma membrane, plasma membrane transmembrane, transmembrane, transporter